# solute carrier family 5 (sodium/myo-inositol cotransporter), member 11
KEGG ortholog K14391
Symbol: SLC5A11, SMIT2, SGLT6

## Functional classification
  KEGG Orthology (KO) > Brite Hierarchies > Protein families: signaling and cellular processes > Transporters
  Transporters > Solute carrier family (SLC) > SLC5: Sodium glucose cotransporter

## Genes in model organisms
  Homo sapiens (human): SLC5A11
  Mus musculus (house mouse): Slc5a11
  Rattus norvegicus (rat): Slc5a11
  Danio rerio (zebrafish): slc5a11

## Cross-references
  TC: 2.A.21.3.6

## References
  Wright EM. Glucose transport families SLC5 and SLC50. Mol Aspects Med 34:183-96 (2013) doi:10.1016/j.mam.2012.11.002
